Reaction: pyruvate (MNXM23) [side 1] + N-acetylmuramate 6-phosphate (MNXM729216) [side 1] = (+)-N-Acetylmuramic acid (MNXM732757) [side 2] + phosphoenolpyruvate (MNXM73) [side 1]
Mass and charge balanced. Transport between compartments.

The same reaction in each source database:
- BiGG: N-acetylmuramate 6-phosphate [cytosol] + Pyruvate [cytosol] = Phosphoenolpyruvate [cytosol] + N-Acetylmuramate [periplasm]

Names: N-acetylmuramate transport via PEP:Pyr PTS (periplasm)

Source identifiers: BiGG ACMUMptspp
MetaNetX MNXR152777
